carboxyl ester lipase
Class: enzyme
Family: Carboxylic ester hydrolases
Genes: human CEL; mouse Cel; rat Cel

Ligands:
1. compound 10f [PMID: 24556381] (inhibitor, inhibition; pIC50 5.9; pig; PMID 24556381)
2. compound 10l [PMID: 24556381] (inhibitor, inhibition; pIC50 5.7; pig; PMID 24556381)